NAD salvage pathway II

Organism: Homo sapiens
Source: HumanCyc (Pathway Commons 12) NAD-BIOSYNTHESIS-II

Steps in order:

1. NADP+ + H2O → NAD+ + phosphate
Inputs: NADP+ + H2O
Outputs: NAD+ + phosphate
Compartment: cytosol
Catalyst: PACPL1 (ACP6) [mitochondrion] | Acid phosphatase-like protein 2 (PXYLP1) (EC 3.1.3.-)
Leads to: step 2

2. NAD+ + H2O → beta-nicotinamide D-ribonucleotide + AMP + 2 H+
Inputs: H2O + NAD+
Outputs: 2 H+ + beta-nicotinamide D-ribonucleotide + AMP
Compartment: cytosol
Catalyst: ectonucleotide pyrophosphatase/phosphodiesterase E NPP phosphodiesterase I/nucleotide pyrophosphatase phosphodiesterase I PD//nucleotide pyrophosphatase (HS17498-MONOMER) | NPPase (ENPP1) [membrane] | Peroxisomal NADH pyrophosphatase NUDT12 | CD203c (ENPP3) [plasma membrane] (EC 3.6.1.22)
Leads to: step 3

3. beta-nicotinamide D-ribonucleotide + H2O → 1-(beta-D ribofuranosyl)nicotinamide + phosphate
Inputs: H2O + beta-nicotinamide D-ribonucleotide
Outputs: phosphate + 1-(beta-D ribofuranosyl)nicotinamide
Compartment: cytosol
Catalyst: 5'-NT (NT5E) | Cytosolic 5'-nucleotidase III-like protein (NT5C3B) | Pan2 protein (EC 3.1.3.5)
Where:
  1-(beta-D ribofuranosyl)nicotinamide = N-ribosylnicotinamide
Leads to: step 4

4. 1-(beta-D ribofuranosyl)nicotinamide + ATP → beta-nicotinamide D-ribonucleotide + ADP + H+
Inputs: ATP + 1-(beta-D ribofuranosyl)nicotinamide
Outputs: ADP + H+ + beta-nicotinamide D-ribonucleotide
Compartment: cytosol
Catalyst: MIBP (NMRK2) | NRK 1 (NMRK1) (EC 2.7.1.22)
Leads to: step 5

5. beta-nicotinamide D-ribonucleotide + ATP + H+ → NAD+ + diphosphate
Inputs: ATP + H+ + beta-nicotinamide D-ribonucleotide
Outputs: diphosphate + NAD+
Compartment: cytosol
Catalyst: Nicotinamide mononucleotide adenylyltransferase 2 (NMNAT2) | PNAT-3 (NMNAT3) | Nicotinamide mononucleotide adenylyltransferase 1 (NMNAT1) (EC 2.7.7.1)

Members (13): ACP6, ENPP1, ENPP3, HS17498-MONOMER, NMNAT1, NMNAT2, NMNAT3, NMRK1, NMRK2, NT5C3B, NT5E, NUDT12, PXYLP1